Long-chain-alcohols (cpd27426) in ModelSEED biochemistry

formula C13H27OR, charge 0; SMILES *CCCCCCCCCCCCCO

Synonyms: Long-Chain-Primary-Alcohols; a long-chain fatty alcohol; a long-chain primary alcohol

MetaCyc Long-Chain-Primary-Alcohols, Long-chain-alcohols

Formed in:
- NADH + H+ + Long-Chain-Aldehydes <=> NAD + Long-chain-alcohols (rxn23550, EC 1.2.1.-)
- Alkanes <=> Long-chain-alcohols (rxn23933)
- 2 NADPH + 2 H+ + Fatty-Acyl-CoA <=> 2 NADP + CoA + Long-chain-alcohols (rxn25507, EC 1.2.1.-)
- H2O + Wax-Esters <=> H+ + Long-Chain-Carboxylates + Long-chain-alcohols (rxn27444, EC 3.1.1.50)
- 2 NADPH + 2 H+ + Long-Chain-Acyl-CoAs <=> 2 NADP + CoA + Long-chain-alcohols (rxn40633, EC 1.2.1.84)
- O2 + Reduced flavin + Long-Chain-Alkanes <=> H2O + H+ + Flavin + Long-chain-alcohols (rxn44901)
- H2O + Wax-Esters <=> H+ + Long-Chain-Fatty-Acids + Long-chain-alcohols (rxn48090, EC 3.1.1.50)
- O2 + FMNH2 + Long-Chain-Alkanes <=> H2O + FMN + Long-chain-alcohols (rxn48419, EC 1.14.14.28)
Consumed in:
- Fatty-Acyl-CoA + Long-chain-alcohols <=> CoA + Long-Chain-Esters (rxn17481, EC 2.3.1.75)
- 1-ACYL-GLYCERONE-3-PHOSPHATE + Long-chain-alcohols <=> H+ + 1-alkyl-glycerone 3-phosphate + Long-Chain-Carboxylates (rxn19138, EC 2.5.1.26)
- H2O + 2 NAD + Long-chain-alcohols <=> 2 NADH + 3 H+ + Long-Chain-Carboxylates (rxn20051, EC 1.1.1.192)
- O2 + Long-chain-alcohols <=> H2O2 + Long-Chain-Aldehydes (rxn20052, EC 1.1.3.20)
- O2 + Long-chain-alcohols <=> H2O2 + Fatty-Aldehydes (rxn23934)
- Long-chain-alcohols + Long-Chain-Acyl-CoAs <=> CoA + Wax-Esters (rxn44532)
- H2O + 2 NAD + Long-chain-alcohols <=> 2 NADH + 3 H+ + Long-Chain-Fatty-Acids (rxn44760, EC 1.1.1.192)
- CPD-415 + Long-chain-alcohols <=> H+ + 1-alkyl-glycerone 3-phosphate + Long-Chain-Fatty-Acids (rxn47814, EC 2.5.1.26)